PPM1B: pathway-derived functional interactions
Reactome functional interaction network. Organism: Homo sapiens.

- PPM1B is acted on by [catalysis, same complex, shared input] ISG15.
- PPM1B is acted on by [catalysis, shared input] ARIH1, HERC5, UBE2L6.